Organism: Azotobacter vinelandii (strain DJ / ATCC BAA-1303)

Sub-pathway: S-adenosyl-L-methionine from L-methionine
Step 1 of 1: S-adenosylmethionine synthase, gene metK (Avin_05530), UniProt C1DKE3, EC 2.5.1.6
  L-methionine + ATP + H2O = S-adenosyl-L-methionine + phosphate + diphosphate [RHEA:21080]
  Cofactors: Mg(2+), K(+)
  Location: Cytoplasm
  Function: Catalyzes the formation of S-adenosylmethionine (AdoMet) from methionine and ATP. The overall synthetic reaction is composed of two sequential steps, AdoMet formation and the subsequent tripolyphosphate hydrolysis which occurs prior to release of AdoMet from the enzyme.
  Evidence for the pathway: by sequence model

Pathway: S-adenosyl-L-methionine biosynthesis (amino-acid biosynthesis) in Azotobacter vinelandii (strain DJ / ATCC BAA-1303).
